MNXR130320: protein-N(pi)-phosphohistidine--maltose phosphotransferase

Reaction: alpha-maltotriose + Protein N-phosphohistidine = Maltotriose phosphate + Protein histidine
Not balanced or not checked.
EC numbers: 2.7.1.208 (protein-N(pi)-phosphohistidine--maltose phosphotransferase)

The same reaction in each source database:
- SABIO-RK 11221: Protein N-phosphohistidine + Maltotriose = Protein histidine + Maltotriose phosphate
